Relations of Homo sapiens ATG16L1 in Comparative Toxicogenomics Database, through Pathway Commons
Pathway Commons computed the links between genes from records about chemicals. Many just mean that two genes share a chemical or a treatment in the cited papers.

ATG16L1 changes the state of PTK2 [PMID 25268046].
ATG16L1 has its expression controlled by FOXO1 [PMID 33146789]; FOXO3 [PMID 33146789]; SMAD4 [PMID 25268046]; TNF [PMID 33609687].
ATG16L1 is affected by 2-methylcholine [PMID 21179406]; 2-palmitoylglycerol [PMID 37199045]; FR900359 [PMID 37730182]; Lactic Acid [PMID 30851411]; N(alpha)-methyl-L-tryptophan [PMID 31054353]; N-acetyl-L-cysteine [PMID 30205151]; acrolein [PMID 30205151]; aflatoxin B1 [PMID 27153756]; aristolochic acid A [PMID 33212167]; bisphenol A [PMID 31601247, 33376534]; copper(II) sulfate [PMID 19549813]; coumarin [PMID 35688186]; cyclosporin A [PMID 25562108]; doxorubicin [PMID 29803840, 31226464]; fulvestrant [PMID 31601247]; galangin [PMID 25268046]; melphalan [PMID 22363485]; methotrexate [PMID 21678067]; paracetamol [PMID 22230336]; pyrroloquinoline quinone [PMID 31226464]; trovafloxacin [PMID 33609687]; valproic acid [PMID 29154799].
ATG16L1 is in a complex with FOXO1.